Left side:
- (3R)-hydroxy-(13Z)-docosenoyl-CoA [(3R,13Z)-3-hydroxydocosenoyl-CoA(4−)]: CHEBI:76389; formula C43H72N7O18P3S, charge -4; SMILES CCCCCCCC/C=C\CCCCCCCCC[C@@H](O)CC(=O)SCCNC(=O)CCNC(=O)[C@H](O)C(C)(C)COP(=O)([O-])OP(=O)([O-])OC[C@H]1O[C@@H](n2cnc3c(N)ncnc32)[C@H](O)[C@@H]1OP(=O)([O-])[O-]
- NAD(+) [NAD(1−)]: CHEBI:57540; formula C21H26N7O14P2, charge -1; SMILES NC(=O)c1ccc[n+]([C@@H]2O[C@H](COP(=O)([O-])OP(=O)([O-])OC[C@H]3O[C@@H](n4cnc5c(N)ncnc54)[C@H](O)[C@@H]3O)[C@@H](O)[C@H]2O)c1
Right side:
- 3-oxo-(13Z)-docosenoyl-CoA [(13Z)-3-oxodocosenoyl-CoA(4−)]: CHEBI:74070; formula C43H70N7O18P3S, charge -4; SMILES CCCCCCCC/C=C\CCCCCCCCCC(=O)CC(=O)SCCNC(=O)CCNC(=O)[C@H](O)C(C)(C)COP(=O)([O-])OP(=O)([O-])OC[C@H]1O[C@@H](n2cnc3c(N)ncnc32)[C@H](O)[C@@H]1OP(=O)([O-])[O-]
- NADH [NADH(2−)]: CHEBI:57945; formula C21H27N7O14P2, charge -2; SMILES NC(=O)C1=CN([C@@H]2O[C@H](COP(=O)([O-])OP(=O)([O-])OC[C@H]3O[C@@H](n4cnc5c(N)ncnc54)[C@H](O)[C@@H]3O)[C@@H](O)[C@H]2O)C=CC1
- H(+) [hydron]: CHEBI:15378; formula H, charge 1; SMILES [H+]
Reaction SMILES (left to right): CCCCCCCC/C=C\CCCCCCCCC[C@@H](O)CC(=O)SCCNC(=O)CCNC(=O)[C@H](O)C(C)(C)COP(=O)([O-])OP(=O)([O-])OC[C@H]1O[C@@H](N2C=NC3=C2N=CN=C3N)[C@H](O)[C@@H]1OP(=O)([O-])[O-].NC(=O)C1=CC=C[N+]([C@@H]2O[C@H](COP(=O)([O-])OP(=O)([O-])OC[C@H]3O[C@@H](N4C=NC5=C4N=CN=C5N)[C@H](O)[C@@H]3O)[C@@H](O)[C@H]2O)=C1>>CCCCCCCC/C=C\CCCCCCCCCC(=O)CC(=O)SCCNC(=O)CCNC(=O)[C@H](O)C(C)(C)COP(=O)([O-])OP(=O)([O-])OC[C@H]1O[C@@H](N2C=NC3=C2N=CN=C3N)[C@H](O)[C@@H]1OP(=O)([O-])[O-].NC(=O)C1=CN([C@@H]2O[C@H](COP(=O)([O-])OP(=O)([O-])OC[C@H]3O[C@@H](N4C=NC5=C4N=CN=C5N)[C@H](O)[C@@H]3O)[C@@H](O)[C@H]2O)C=CC1.[H+]
Status: preliminary, chemically balanced.

Enzymes curated in Swiss-Prot (3 proteins, 3 organisms):
- Homo sapiens (Human): HSD17B4, Peroxisomal multifunctional enzyme type 2 (P51659; physiological direction left-to-right; curator inference; PMID:11734571, PMID:15060085)
- Mus musculus (Mouse): Hsd17b4, Peroxisomal multifunctional enzyme type 2 (P51660; physiological direction left-to-right; by similarity)
- Rattus norvegicus (Rat): Hsd17b4, Peroxisomal multifunctional enzyme type 2 (P97852; physiological direction left-to-right; by similarity)

Literature: PMID:35951481

These participants make up RHEA:86171: (3R)-hydroxy-(13Z)-docosenoyl-CoA + NAD(+) = 3-oxo-(13Z)-docosenoyl-CoA + NADH + H(+)
Comment: Inferred from experimental evidence in parent RHEA:78935.
Specific form of: a long-chain (3R)-hydroxyacyl-CoA + NAD(+) = a long-chain 3-oxo-fatty acyl-CoA + NADH + H(+) (RHEA:78935)
